allantoin racemase
Rhea reaction RHEA:10804

Enzyme classification: EC 5.1.99.3, allantoin racemase
Equation: (S)-allantoin = (R)-allantoin
Left side:
- (S)-allantoin [(S)-(+)-allantoin]: CHEBI:15678; formula C4H6N4O3, charge 0; SMILES NC(=O)N[C@H]1NC(=O)NC1=O
Right side:
- (R)-allantoin [(R)-(−)-allantoin]: CHEBI:15677; formula C4H6N4O3, charge 0; SMILES NC(=O)N[C@@H]1NC(=O)NC1=O
Reaction SMILES (left to right): NC(=O)N[C@H]1NC(=O)NC1=O>>NC(=O)N[C@@H]1NC(=O)NC1=O
Status: approved, chemically balanced.
Gene Ontology function: GO:0047653 allantoin racemase activity
Cross-references: MetaCyc ALLANTOIN-RACEMASE-RXN; KEGG R03925

Enzymes curated in Swiss-Prot (2 proteins, 2 organisms):
- Klebsiella pneumoniae subsp. pneumoniae (strain ATCC 700721 / MGH 78578): hpxA, Allantoin racemase (A6T9E8; experimental; PMID:21616082)
- Pseudomonas fluorescens biotype A: NCTC10038_04566, Allantoin racemase (E3SAZ9; experimental; PMID:27797489)

Literature: PMID:21616082, PMID:237557, PMID:27797489
